# FLT1 (fms related receptor tyrosine kinase 1)

Organism: Homo sapiens
Source: PhosphoSitePlus kinase-substrate dataset
Notation: residue and position, then seven residues on each side, with modifiable residues in lower case

Substrates (2):
- FLT1 (fms related receptor tyrosine kinase 1): Y1327 CCSPPPDyNSVVLyS (in vitro); Y1213 GsSDDVRyVNAFKFM (in vivo and in vitro); Y1169 VQQDGKDyIPINAIL (in vivo and in vitro); Y1333 DyNSVVLySTPPI__ (in vitro); Y1242 ATSMFDDyQGDSSTL (in vitro)
- GLO1 (glyoxalase I): Y136 GIAVPDVysACkRFE in Glyoxalase (in vivo)
